TFLLRNPNDK-NH2
Homo sapiens, Comparative Toxicogenomics Database, MeSH C483910

Effects on cell and tissue processes:
- Apigenin inhibits the reaction [TFLLRNPNDK-NH2 results in increased peptidyl-tyrosine phosphorylation], in Blood Platelets (PMID 19814731)
- Quercetin inhibits the reaction [TFLLRNPNDK-NH2 results in increased peptidyl-tyrosine phosphorylation], in Blood Platelets (PMID 19814731)
- TFLLRNPNDK-NH2 results in increased peptidyl-tyrosine phosphorylation, in Blood Platelets (PMID 19814731)
- 1-(6-((3-methoxyestra-1,3,5(10)-trien-17-yl)amino)hexyl)-1H-pyrrole-2,5-dione inhibits the reaction [TFLLRNPNDK-NH2 results in increased platelet aggregation], in Blood (PMID 19814731)
- 2-(4-morpholinyl)-8-phenyl-4H-1-benzopyran-4-one inhibits the reaction [TFLLRNPNDK-NH2 results in increased platelet aggregation], in Blood (PMID 19814731)
- AG 1879 inhibits the reaction [TFLLRNPNDK-NH2 results in increased platelet aggregation], in Blood (PMID 19814731)
- Apigenin inhibits the reaction [TFLLRNPNDK-NH2 results in increased platelet aggregation], in Blood (PMID 19814731)
- Apigenin inhibits the reaction [[TFLLRNPNDK-NH2 results in increased platelet aggregation] which results in increased secretion of Serotonin], in Blood (PMID 19814731)
- Genistein inhibits the reaction [TFLLRNPNDK-NH2 results in increased platelet aggregation], in Blood (PMID 19814731)
- Genistein inhibits the reaction [[TFLLRNPNDK-NH2 results in increased platelet aggregation] which results in increased secretion of Serotonin], in Blood (PMID 19814731)
- Quercetin inhibits the reaction [TFLLRNPNDK-NH2 results in increased platelet aggregation], in Blood (PMID 19814731)
- Quercetin inhibits the reaction [[TFLLRNPNDK-NH2 results in increased platelet aggregation] which results in increased secretion of Serotonin], in Blood (PMID 19814731)
- Ro 31-8220 inhibits the reaction [TFLLRNPNDK-NH2 results in increased platelet aggregation], in Blood (PMID 19814731)
- Staurosporine inhibits the reaction [TFLLRNPNDK-NH2 results in increased platelet aggregation], in Blood (PMID 19814731)
- TFLLRNPNDK-NH2 results in increased platelet aggregation, in Blood (PMID 19814731)
- [TFLLRNPNDK-NH2 results in increased platelet aggregation] which results in increased secretion of Serotonin, in Blood (PMID 19814731)
- 1-(6-((3-methoxyestra-1,3,5(10)-trien-17-yl)amino)hexyl)-1H-pyrrole-2,5-dione inhibits the reaction [TFLLRNPNDK-NH2 results in increased release of sequestered calcium ion into cytosol], in Blood Platelets (PMID 19814731)
- 2-(4-morpholinyl)-8-phenyl-4H-1-benzopyran-4-one inhibits the reaction [TFLLRNPNDK-NH2 results in increased release of sequestered calcium ion into cytosol], in Blood Platelets (PMID 19814731)
- Apigenin inhibits the reaction [TFLLRNPNDK-NH2 results in increased release of sequestered calcium ion into cytosol], in Blood Platelets (PMID 19814731)
- Genistein inhibits the reaction [TFLLRNPNDK-NH2 results in increased release of sequestered calcium ion into cytosol], in Blood Platelets (PMID 19814731)
- Quercetin inhibits the reaction [TFLLRNPNDK-NH2 results in increased release of sequestered calcium ion into cytosol], in Blood Platelets (PMID 19814731)
- TFLLRNPNDK-NH2 results in increased release of sequestered calcium ion into cytosol, in Blood Platelets (PMID 19814731)
